Organism: Homo sapiens

Regulation collected from pathway and interaction resources:
- Binding partners, no direction known: PPP3CA [HPRD, HuRI, IntAct, SPIKE; PMID 16189514, 25416956]; UNC119 [HPRD, HuRI, IntAct, SPIKE; PMID 16189514, 25416956, 32296183, 17145710]

Intercellular roles and location: intracellular

Target: C16orf74
Identifier: Q96GX8
Protein name: Calcimembrin